# Immune system
Organism: Homo sapiens
Source: UniProt tissue, tissue

Members (11):
1. ARL14EP, CRTAM, DEF6, GPR182, IL36A, MYO1E, P2RX5, RAMP2, RAMP3, SLA2, UBASH3A